MNXR135973: Phospholipase A2 (phosphatidylglycerol, n-C14:0) (periplasm)

Reaction: Phosphatidylglycerol ditetradecanoyl + H2O = 1-Acyl-sn-glycero-3-phosphoglycerol tetradecanoyl + tetradecanoate
Not balanced or not checked.
EC numbers: 3.1.1.4 (phospholipase A2)

The same reaction in each source database:
- ModelSEED rxn09159 (Phospholipase A2 (phosphatidylglycerol, n-C14:0) (periplasm); PLIPA2G140pp; Phospholipase A2 (phosphatidylglycerol, n-C14:0)): H2O + Phosphatidylglycerol ditetradecanoyl = H+ + Myristic acid + 1-Acyl-sn-glycero-3-phosphoglycerol tetradecanoyl
